Caption: Model illustrating the molecular consequences of the three forms of AD inborn errors of NF-κB2 in mTECs. In the basal state, the NF-κB2 precursor p100 acts as a transcriptional inhibitor by forming cytoplasmic homomultimeric complexes. These complexes, known as “kappaBsomes,” bind p52 and RelB, restricting their transcriptional activity (referred to as the “IκBδ function” of p100). When the alternative NF-κB pathway is triggered by upstream TNF receptors (presumably RANK and/or CD40), the C-terminal part of the p100 precursor is processed into the proteasome to generate p52, the transcriptionally active form of NF-κB2, which dimerizes with RelB to form p52/RelB heterodimers. After translocation to the nucleus, this heterodimer binds to κB sites to regulate the transcription of targeted genes controlling mTEC development and functions, including AIRE. The p52GOF/IκBδLOF alleles are transcriptionally active but lack IκBδ function, leading to spontaneous nuclear translocation. In the heterozygous state, WT-p52 and mutant-p52 (if expressed) form normal or increased levels of transcriptionally active p52-containing homo- or heterodimers, leading to enhanced p52-dependent transcription. p52LOF/IκBδLOF alleles are non-functional for both p52 and IκBδ activities. In heterozygous cells (p52 haploinsufficiency), the pool of WT-p52– and RelB-dependent dimers is maintained at near-normal levels by transcriptional regulation and remains sufficient to support normal AIRE transcription and function. By contrast, p52LOF/IκBδGOF alleles are resistant to processing, resulting in a combination of impaired p52 generation, and high levels of IκBδ-dependent inhibitory activity of the mutant p100 against RelB and WT-p52. The amounts of WT-p52– and RelB-dependent dimers are markedly decreased, preventing sufficient AIRE-dependent central T cell tolerance to type I IFNs and leading to the development of AAN-I-IFNs. “p52 TA” reflects the level of p52-dependent transcriptional activity (TA), whether mediated by homodimers or heterodimers. For simplicity, only p52- homodimers or p52/RelB-containing dimers are represented. The expression of the proteins encoded by the p52GOF/IκBδLOF alleles has not been documented in patients’ cells
Paper: Human inborn errors of the alternative NF-κB pathway. Tom Le Voyer, et al. J Hum Immun. 2026 Jan 05;2(1). PMC12829755, F2
Pathway figure: Model illustrating the molecular consequences of the three forms of AD inborn errors of NFKB2 in mTECs
